Regulog: RpoH - Desulfovibrionales
Species: Desulfovibrionales
Database: RegPrecise 3
Biological process: Heat shock response
Effector: Heat shock
Regulator family: Sigma70
Regulator type: Transcription factor
Genomes: Desulfovibrio desulfuricans G20 (7 genes); Desulfovibrio vulgaris Hildenborough (6 genes); Lawsonia intracellularis PHE/MN1-00 (1 genes); Desulfovibrio piger ATCC 29098 (4 genes); Desulfohalobium retbaense DSM 5692 (4 genes); Desulfovibrio desulfuricans subsp. desulfuricans str. ATCC 27774 (3 genes); Desulfovibrio salexigens DSM 2638 (2 genes); Desulfovibrio magneticus RS-1 (6 genes)
Most common sites: CCGGAAG-(11)-CCCGAT, CTTGAAC-(12)-CCCGAT, CTTGAAA-(14)-ACCGAT, CCGGAAA-(11)-GCACAT, CCTGACA-(14)-CCCGAA, CTTGAAA-(14)-GCCCAA

Regulated gene orthologs, most conserved first:
- clpX (ATP-dependent Clp protease, ATP-binding subunit ClpX): 5 of 8 genomes (Dde_2219, DVU1336, Dret_0512, Ddes_0692, DMR_28160)
- dnaJ (Chaperone protein DnaJ): 5 of 8 genomes (Dde_0248, DVU3243, LI0685, DESPIG_02498, DMR_19970)
- clpP (ATP-dependent Clp protease proteolytic subunit (EC 3.4.21.92)): 4 of 8 genomes (Dde_2220, Dret_0511, Ddes_0691, DMR_28170)
- lon (ATP-dependent protease La (EC 3.4.21.53) Type I): 4 of 8 genomes (Dde_2218, DVU1337, Dret_0513, DMR_28150)
- rpoZ (DNA-directed RNA polymerase omega subunit (EC 2.7.7.6)): 4 of 8 genomes (Dde_0247, DVU3242, DESPIG_02499, Ddes_2161)
- groEL (Heat shock protein 60 family chaperone GroEL): 3 of 8 genomes (Dret_2176, Desal_3024, DMR_02710)
- rpoH (Heat shock sigma factor RpoH (rpoH)): 2 of 8 genomes (DVU1584, DESPIG_01221)
- groES (Heat shock protein 60 family co-chaperone GroES): 2 of 8 genomes (Desal_3023, DMR_02720)
- htpG (Chaperone Hsp90, heat shock protein C 62.5): 1 of 8 genomes (DVU2643)
